# ribosomal RNA-processing protein 7
KEGG ortholog K14545
Symbol: RRP7

Pathways:
Ribosome biogenesis in eukaryotes (map03008)

Diseases:
Primary microcephaly (H00269)

Functional classification:
KEGG Orthology (KO) > Brite Hierarchies > Protein families: genetic information processing > Ribosome biogenesis
Ribosome biogenesis > Eukaryotic type > 90S particles > U3 small nucleolar RNA-associated proteins

Genes in model organisms:
Homo sapiens (human): RRP7A
Mus musculus (house mouse): Rrp7a
Drosophila melanogaster (fruit fly): CG9107
Caenorhabditis elegans (nematode): ZC434.4
Saccharomyces cerevisiae (budding yeast): RRP7
Arabidopsis thaliana (thale cress): AT5G38720
Rattus norvegicus (rat): Rrp7a
Danio rerio (zebrafish): rrp7a
Schizosaccharomyces pombe (fission yeast): rrp7
Oryza sativa japonica (Japanese rice): 4330604

References:
Baudin-Baillieu A et al. Functional analysis of Rrp7p, an essential yeast protein involved in pre-rRNA processing and ribosome assembly. Mol Cell Biol 17:5023-32 (1997) PMID:9271380
Perez-Fernandez J et al. The 90S preribosome is a multimodular structure that is assembled through a hierarchical mechanism. Mol Cell Biol 27:5414-29 (2007) doi:10.1128/MCB.00380-07
